HSP90B1: pathway-derived functional interactions
Reactome functional interaction network. Organism: Homo sapiens.

HSP90B1 acts on and is acted on by [activation, catalysis, same complex, shared input] FAM20C.
HSP90B1 is acted on by [activation] FAM20A.
HSP90B1 is acted on by [expression control] HIF1A, NFKB1.
HSP90B1 is functionally linked, without direction, to [same complex, shared input] CNPY3, MSR1, TLR7, TLR9.